Reaction: ATP + Coenzyme A + 3,4-Dimethoxycinnamic acid <-> Diphosphate + AMP + 3,4-Dimethoxycinnamoyl-CoA (SABIO-RK)

Petroselinum crispum: 4-coumarate---CoA ligase (EC 6.2.1.12). Source: 4-Coumarate:CoA ligase from cell suspension cultures of Petroselinum hortense Hoffm. Partial purification, substrate specificity, and further properties (PMID 921295).
  - ATP + 3,4-Dimethoxycinnamic acid + Coenzyme A => AMP + 3,4-Dimethoxycinnamoyl-CoA + Diphosphate; pH 7.8, 30 °C; Vmax/Km(3,4-Dimethoxycinnamic acid) 1e-08 katal M^-1 , Vmax 5.7e-12 katal, concentration(Coenzyme A) 0.0003 M, concentration(ATP) 0.005 M, concentration(3,4-Dimethoxycinnamic acid) 0.0005 M, Km(3,4-Dimethoxycinnamic acid) 0.00055 M